Organism: Escherichia coli K-12 MG1655
Location: Cell inner membrane; Multi-pass membrane protein
General function: Involved in transporter activity
Specific function: Part of the binding-protein-dependent transport system for molybdenum; probably responsible for the translocation of the substrate across the membrane

Metabolites
Adenosine triphosphate; ADP; Hydrogen ion; Molybdate; Molybdenum; Phosphate; Sulfate; Water

Gene Ontology
Component: cell part; integral to membrane; intrinsic to membrane; membrane; membrane part
Function: anion transmembrane transporter activity; inorganic anion transmembrane transporter activity; ion transmembrane transporter activity; molybdate ion transmembrane transporter activity; substrate-specific transmembrane transporter activity; transmembrane transporter activity; transporter activity
Process: anion transport; establishment of localization; inorganic anion transport; ion transport; molybdate ion transport; transport

References
PMID 9278503, PMID 15919996, PMID 16738553, PMID 3553151, PMID 7665460, PMID 8905232, PMID 8564363

Protein: Molybdenum transport system permease protein modB (modB, b0764, UniProt P0AF01)